EC 1.1.1.145: 3beta-hydroxy-DELTA5-steroid dehydrogenase (BRENDA) (part 4 of 9)
Reaction: a 3beta-hydroxy-DELTA5-steroid + NAD+ = a 3-oxo-DELTA5-steroid + NADH + H+

Inhibitors (-) (continued):
- quercetin (0.084 mM, 50% inhibition); Homo sapiens [Ohno 2004]
- quercetin (potent); Homo sapiens [Zhang 2019]
- resveratrol (potent, competitive); Homo sapiens [Zhang 2019]
- Stilbestrol; Sus scrofa [Nakajin 1994]
- testosterone; Sus scrofa [Nakajin 1994]
- testosterone (0.0086 mM, 50% inhibition); Rattus norvegicus [Coirini 2003a]
- tributyltin (0.012 mM, almost complete loss of activity; complete inhibition at 0.012 mM, the inhibition mechanism is not entirely competitive, overview); Rattus norvegicus [McVey 2003]
- tributyltin (moderate inhibitor, competitive); Homo sapiens [Zhu 2019]
- tributyltin (potent, competitive); Homo sapiens [Zhang 2019]
- trilostane; Homo sapiens, Sus scrofa [Thomas 2005, Nicolau-Solano 2007, Rajapaksha 2011, Thomas 2010, Louw-du Toit 2016]
- trilostane (0.004 mM, 50% inhibition); Rattus norvegicus [Coirini 2003a]
- trilostane (0.005 mM, 56% inhibition, 0.025 mM, 90% inhibition; potent inhibition); Rattus norvegicus [Coirini 2003b]
- trilostane (competitive); Mycobacterium tuberculosis [Yang 2007]
- trilostane (human adrenal H295R cells treated with the HSD3B2 inhibitor, trilostane, demonstrate a markedly decreased androstenedione production); Homo sapiens [Nakamura 2011]
- trilostane (i.e. 2alpha-cyano-4alpha,5alpha-epoxy-17beta-ol-androstane-3-one); Homo sapiens [Thomas 2008]
- trilostane (i.e. 2alpha-cyano-4alpha,5alpha-epoxy-17beta-ol-androstane-3-one, competitive inhibition); Homo sapiens [Thomas 2009]
- trilostane (i.e. 4alpha,5-epoxy-3,17beta-dihydroxy-5alpha-androst-2-en-2-carbonitrile); Bos taurus [Hiwatashi 1985]
- trilostane (inhibits the dehydroepiandrosterone-induced proliferation of MCF-7 cells expressing isoform 3beta-HSD1 with 12- to 16fold lower IC50 values compared to the MCF-7 cells expressing isoform 3beta-HSD2. Trilostane also competitively inhibits purified human 3beta-HSD1 with 12fold to 16fold lower Ki values compared to the noncompetitive Ki values measured for human 3beta-HSD2; inhibits the dehydroepiandrosterone-induced proliferation of MCF-7 cells expressing isoform 3beta-HSD1 with 12- to 16fold lower IC50 values compared to the MCF-7 cells expressing isoform 3beta-HSD2. Trilostane also competitively inhibits purified human 3beta-HSD1 with 12fold to 16fold lower Ki values compared to the noncompetitive Ki values measured for human 3beta-HSD2. Trilostane is docked in the active site of isoform 3beta-HSD1, and residue Arg195 in 3beta-HSD1 is a potentially critical residue); Homo sapiens [Thomas 2011b]
- trilostane (noncompetitive inhibitor; noncompetitive inhibitor of chimeric S194G-1 mutant and chimeric R195P-1 mutant of the enzyme (3beta-HSD1). Competitive inhibition of wild-type enzyme); Homo sapiens [Pham 2017]
- trilostane (specific enzyme inhibitor); Sus scrofa [Nicolau-Solano 2006]
- trilostane (specific inhibitor); Sus scrofa [Chen 2015]
- trilostane (treatment does not affect transcription or translation in liver or adrenal); Rattus norvegicus [Malouitre 2006]
- Triphenyltin (potent, competitive); Homo sapiens [Zhang 2019]
- Zn2+ (1 mM: strong); Homo sapiens [Rabe 1982]

Ki:
- inhibition kinetics; Rattus norvegicus [McVey 2003]
- 0.00000067 mM for cyanoketone (37°C, pH 7.4); Homo sapiens [Ohno 2004]
- 0.00000067 mM for cyanoketone (recombinant enzyme); Homo sapiens [Ohno 2004]
- 0.000007 mM for epostane (27°C, pH 7.4); Homo sapiens [Thomas 2002a]
- 0.0000095 mM for nestorone (pH and temperature not specified in the publication); Homo sapiens [Louw-du Toit 2016]
- 0.00001 mM for trilostane (pH 7.4, 27°C, wild-tpye 3beta-HSD1); Homo sapiens [Thomas 2010]
- 0.00002 mM for trilostane (pH 7.4, 27°C, mutant R195R); Homo sapiens [Thomas 2010]
- 0.000029 mM for nomegestrol acetate (pH and temperature not specified in the publication); Homo sapiens [Louw-du Toit 2016]
- 0.000031 mM for trilostane (pH and temperature not specified in the publication); Homo sapiens [Louw-du Toit 2016]
- 0.00007 mM for epostane (27°C, pH 7.4); Homo sapiens [Thomas 2002b, Thomas 2004b]
- 0.00007 mM for epostane (wild-type, pH 7.4, 27°C); Homo sapiens [Thomas 2011b]
- 0.000071 mM for epostane (pH 7.4, 27°C, recombinant wild-type isozyme 3beta-HSD1); Homo sapiens [Thomas 2002b]
- 0.000098 mM for epostane (27°C, pH 7.4); Homo sapiens [Thomas 2002a]
- 0.0001 mM for trilostane (in 0.02 M potassium phosphate buffer, pH 7.4); Homo sapiens [Thomas 2009]
- 0.0001 mM for trilostane (pH 7.4, 27°C, wild-tpye 3beta-HSD2); Homo sapiens [Thomas 2010]
- 0.0001 mM for trilostane (pH 7.4, 27°C, wild-type enzyme); Homo sapiens [Pham 2017]
- 0.0001 mM for trilostane (wild type enzyme 3beta-HSD1, in 0.02 M potassium phosphate, pH 7.4, at 27°C); Homo sapiens [Thomas 2008]
- 0.0001 mM for trilostane (wild-type, pH 7.4, 27°C); Homo sapiens [Thomas 2011b]
- 0.00012 mM for genistein (37°C, pH 7.4); Homo sapiens [Ohno 2004]
- 0.00012 mM for genistein (recombinant enzyme); Homo sapiens [Ohno 2004]
- 0.00019 mM for 6-hydroxyflavone (37°C, pH 7.4); Homo sapiens [Ohno 2004]
- 0.00019 mM for 6-hydroxyflavone (recombinant enzyme); Homo sapiens [Ohno 2004]
- 0.00022 mM for trilostane (pH 7.4, 27°C, mutant R195P); Homo sapiens [Thomas 2010]
- 0.000232 mM for drospirenone (pH and temperature not specified in the publication); Homo sapiens [Louw-du Toit 2016]
- 0.00041 mM for trilostane (mutant enzyme S124T, in 0.02 M potassium phosphate, pH 7.4, at 27°C); Homo sapiens [Thomas 2008]
- 0.00043 mM for 17beta-acetoxy-trilostane (in 0.02 M potassium phosphate buffer, pH 7.4); Homo sapiens [Thomas 2009]
- 0.00067 mM for trilostane (pH 7.4, 27°C, chimeric S194G-1 mutant of the enzyme (3beta-HSD1)); Homo sapiens [Pham 2017]
- 0.00083 mM for trilostane (mutant enzyme M187T, in 0.02 M potassium phosphate, pH 7.4, at 27°C); Homo sapiens [Thomas 2008]
- 0.00098 mM for epostane (27°C, pH 7.4); Homo sapiens [Thomas 2002b, Thomas 2004b]
- 0.00098 mM for epostane (pH 7.4, 27°C, recombinant wild-type isozyme 3beta-HSD2); Homo sapiens [Thomas 2002b]
- 0.00098 mM for epostane (wild-type, pH 7.4, 27°C); Homo sapiens [Thomas 2011b]
- 0.00118 mM for epostane (mutant H156Y, pH 7.4, 27°C); Homo sapiens [Thomas 2011b]
- 0.0012 mM for epostane (27°C, pH 7.4, H156Y mutant); Homo sapiens [Thomas 2002b]
- 0.0016 mM for 16-cyano-17-keto-trilostane (pH 7.4, 27°C, wild-type enzyme); Homo sapiens [Pham 2017]
- 0.0016 mM for trilostane (pH 7.4, 27°C, wild-type enzyme); Homo sapiens [Pham 2017]
- 0.0016 mM for trilostane (wild type enzyme 3beta-HSD2, in 0.02 M potassium phosphate, pH 7.4, at 27°C); Homo sapiens [Thomas 2008]
- 0.00164 mM for epostane (mutant Q105M, pH 7.4, 27°C); Homo sapiens [Thomas 2011b]
- 0.00184 mM for epostane (mutant Q105M, pH 7.4, 27°C); Homo sapiens [Thomas 2011b]
- 0.0019 mM for trilostane (mutant P195R, pH 7.4, 27°C); Homo sapiens [Thomas 2011b]
- 0.00256 mM for trilostane (mutant R195P, pH 7.4, 27°C); Homo sapiens [Thomas 2011b]
- 0.00256 mM for trilostane (pH 7.4, 27°C, chimeric R195P-1 mutant of the enzyme (3beta-HSD1)); Homo sapiens [Pham 2017]
- 0.0027 mM for tributyltin (37°C, pH 8.4); Rattus norvegicus [McVey 2003]
- 0.0027 mM for tributyltin (pH 7.5, 37°C); Rattus norvegicus [McVey 2003]
- 0.0028 mM for 4alpha,5alpha-epoxy-testosterone (mutant enzyme M187T, in 0.02 M potassium phosphate, pH 7.4, at 27°C); Homo sapiens [Thomas 2008]
- 0.00375 mM for 4alpha,5alpha-epoxy-testosterone (wild type enzyme 3beta-HSD2, in 0.02 M potassium phosphate, pH 7.4, at 27°C); Homo sapiens [Thomas 2008]
- 0.00408 mM for 4alpha,5alpha-epoxy-testosterone (wild type enzyme 3beta-HSD1, in 0.02 M potassium phosphate, pH 7.4, at 27°C); Homo sapiens [Thomas 2008]
- 0.00434 mM for 4alpha,5alpha-epoxy-testosterone (mutant enzyme S124T, in 0.02 M potassium phosphate, pH 7.4, at 27°C); Homo sapiens [Thomas 2008]
- 0.0047 mM for 16-cyano-17-keto-trilostane (pH 7.4, 27°C, wild-type enzyme); Homo sapiens [Pham 2017]
- 0.016 mM for trilostane (wild-type, pH 7.4, 27°C); Homo sapiens [Thomas 2011b]
- 0.0295 mM for 16-cyano-17-keto-trilostane (pH 7.4, 27°C, chimeric S194G-1 mutant of the enzyme (3beta-HSD1)); Homo sapiens [Pham 2017]
- 0.0307 mM for 2,16-dicyano-4,5-epoxy-androstane-3,17-dione (pH 7.4, 27°C, wild-type enzyme); Homo sapiens [Pham 2017]
- 0.0307 mM for trilostane (pH 7.4, 27°C, wild-type enzyme); Homo sapiens [Pham 2017]
- 0.0413 mM for 16-cyano-17-keto-trilostane (pH 7.4, 27°C, chimeric R195P-1 mutant of the enzyme (3beta-HSD1)); Homo sapiens [Pham 2017]
- 0.197 mM for trilostane (pH 8.5, 37°C); Mycobacterium tuberculosis [Yang 2007]
- 0.245 mM for NADH (pH 8.5, 37°C); Mycobacterium tuberculosis [Yang 2007]

IC50:
- 0.00019 mM for (+)-gossypol (in PBS buffer, pH 7.2); Rattus norvegicus [Hu 2009]
- 0.0002 mM for epostane (in 0.02 M potassium phosphate buffer, pH 7.4); Homo sapiens [Thomas 2009]
- 0.00023 mM for (-)-gossypol (in PBS buffer, pH 7.2); Rattus norvegicus [Hu 2009]
- 0.0005 mM for (1R,9aR,11aR)-9a,11a-dimethyl-1-((R)-6-methylheptan-2-yl)-3,3a,3b,4,5,8,9,9a,9b,10,11,11a-dodecahydro-1H-cyclopenta[i]phenanthridin-7(2H)-one (pH 8.5, 30°C); Mycobacterium tuberculosis [Thomas 2011a]
- 0.0008 mM for (1R,4S,9aR,11aR)-4,9a,11a-trimethyl-1-((R)-6-methylheptan-2-yl)-3,3a,3b,4,5,8,9,9a,9b,10,11,11a-dodecahydro-1H-cyclopenta[i]phenanthridin-7(2H)-one (pH 8.5, 30°C); Mycobacterium tuberculosis [Thomas 2011a]
- 0.0027 mM for quercetin (pH 7.4, 25°C); Homo sapiens [Matsunaga 2008]
- 0.00277 mM for (-)-gossypol (in PBS buffer, pH 7.2); Homo sapiens [Hu 2009]
- 0.00445 mM for (+)-gossypol (in PBS buffer, pH 7.2); Homo sapiens [Hu 2009]
- 0.0049 mM for trilostane (in 0.02 M potassium phosphate buffer, pH 7.4); Homo sapiens [Thomas 2009]
- 0.0059 mM for genistein (pH 7.4, 25°C); Homo sapiens [Matsunaga 2008]
- 0.0066 mM for Cetylpyridinium chloride (pH 7.4, 25°C); Homo sapiens [Matsunaga 2008]
- 0.009 mM for (1S,9aR,11aS)-1-(4,5-diphenyl-4,5-dihydro-1,3-oxazol-2-yl)-9a,11a-dimethyl-1,2,3,3a,3b,4,5,8,9,9a,9b,10,11,11a-tetradecahydro-7H-cyclopenta[i]phenanthridin-7-one (pH 8.5, 30°C); Mycobacterium tuberculosis [Thomas 2011a]
- 0.023 mM for (1S,9aR,11aS)-N-(2,5-di-tert-butylphenyl)-9a,11a-dimethyl-7-oxo-2,3,3a,3b,4,5,7,8,9,9a,9b,10,11,11a-tetradecahydro-1H-cyclopenta[i]phenanthridine-1-carboxamide (pH 8.5, 30°C); Mycobacterium tuberculosis [Thomas 2011a]
- 0.023 mM for phenylhexane (pH 7.4, 25°C); Homo sapiens [Matsunaga 2008]
- 0.027 mM for (1S,9aR,11aS)-N-(2-benzoylphenyl)-9a,11a-dimethyl-7-oxo-2,3,3a,3b,4,5,7,8,9,9a,9b,10,11,11a-tetradecahydro-1H-cyclopenta[i]phenanthridine-1-carboxamide (pH 8.5, 30°C); Mycobacterium tuberculosis [Thomas 2011a]
- 0.027 mM for (1S,9aR,11aS)-N-[2-tert-butyl-5-(trifluoromethyl)phenyl]-9a,11a-dimethyl-7-oxo-2,3,3a,3b,4,5,7,8,9,9a,9b,10,11,11a-tetradecahydro-1H-cyclopenta[i]phenanthridine-1-carboxamide (pH 8.5, 30°C); Mycobacterium tuberculosis [Thomas 2011a]
- 0.043 mM for (12S,12aS,14bR)-N,N,12a,14b-tetramethyl-3-oxo-1,2,3,4,5,6,7,9,9a,9b,10,11,12,12a,13,14,14a,14b-octadecahydroazepino[3,2,1-de]cyclopenta[i]phenanthridine-12-carboxamide (pH 8.5, 30°C); Mycobacterium tuberculosis [Thomas 2011a]
- 0.05 mM for (1S,9aR,11aS)-5-butyl-N,N,9a,11a-tetramethyl-7-oxo-2,3,3a,3b,4,5,7,8,9,9a,9b,10,11,11a-tetradecahydro-1H-cyclopenta[i]phenanthridine-1-carboxamide (value above, pH 8.5, 30°C); Mycobacterium tuberculosis [Thomas 2011a]
- 0.05 mM for (1S,9aR,11aS)-N,N,9a,11a-tetramethyl-7-oxo-5-propyl-2,3,3a,3b,4,5,7,8,9,9a,9b,10,11,11a-tetradecahydro-1H-cyclopenta[i]phenanthridine-1-carboxamide (value above, pH 8.5, 30°C); Mycobacterium tuberculosis [Thomas 2011a]
- 0.1 mM for (1S,9aR,11aS)-9a,11a-dimethyl-N-[4-(morpholin-4-yl)phenyl]-7-oxo-2,3,3a,3b,4,5,7,8,9,9a,9b,10,11,11a-tetradecahydro-1H-cyclopenta[i]phenanthridine-1-carboxamide (value above, pH 8.5, 30°C); Mycobacterium tuberculosis [Thomas 2011a]
- 0.14 mM for (1S,9aR,11aS)-N-tert-butyl-9a,11a-dimethyl-7-oxo-2,3,3a,3b,4,5,7,8,9,9a,9b,10,11,11a-tetradecahydro-1H-cyclopenta[i]phenanthridine-1-carboxamide (pH 8.5, 30°C); Mycobacterium tuberculosis [Thomas 2011a]
- 0.15 mM for (4aR,6aS,7S)-7-[2,5-bis(trifluoromethyl)benzoyl]-4a,6a-dimethyl-1,4a,4b,5,6,6a,7,8,9,9a,9b,10,11,11a-tetradecahydro-2H-indeno[5,4-f]quinolin-2-one (value above, pH 8.5, 30°C); Mycobacterium tuberculosis [Thomas 2011a]
- 0.156 mM for (1S,9aR,11aS)-5-hexyl-N,N,9a,11a-tetramethyl-7-oxo-2,3,3a,3b,4,5,7,8,9,9a,9b,10,11,11a-tetradecahydro-1H-cyclopenta[i]phenanthridine-1-carboxamide (pH 8.5, 30°C); Mycobacterium tuberculosis [Thomas 2011a]
- 0.2 mM for (1S,8bS,10aS)-N-tert-butyl-8b,10a-dimethyl-7-oxo-1,2,3,3a,3b,4,5,7,7a,8,8a,8b,8c,9,10,10a-hexadecahydrocyclopenta[i]cyclopropa[a]phenanthridine-1-carboxamide (value above, pH 8.5, 30°C); Mycobacterium tuberculosis [Thomas 2011a]
- 0.2 mM for (1S,9aR,11aS)-9a,11a-dimethyl-7-oxo-2,3,3a,3b,4,5,7,8,9,9a,9b,10,11,11a-tetradecahydro-1H-cyclopenta[i]phenanthridine-1-carboxylic acid (value above, pH 8.5, 30°C); Mycobacterium tuberculosis [Thomas 2011a]
- 0.26 mM for (1S,9aR,11aS)-6-ethyl-N,N,9a,11a-tetramethyl-7-oxo-2,3,3a,3b,4,5,7,8,9,9a,9b,10,11,11a-tetradecahydro-1H-cyclopenta[i]phenanthridine-1-carboxamide (value above, pH 8.5, 30°C); Mycobacterium tuberculosis [Thomas 2011a]
- 0.312 mM for (4aR,6aS,7S)-N-tert-butyl-4a,6a-dimethyl-2-oxo-2,4a,4b,5,6,6a,7,8,9,9a,9b,10,11,11a-tetradecahydro-1H-indeno[5,4-f]quinoline-7-carboxamide (pH 8.5, 30°C); Mycobacterium tuberculosis [Thomas 2011a]
- 0.4 mM for (1S,9aR,11aS)-N,N,5,9a,11a-pentamethyl-7-oxo-2,3,3a,3b,4,5,7,8,9,9a,9b,10,11,11a-tetradecahydro-1H-cyclopenta[i]phenanthridine-1-carboxamide (value above, pH 8.5, 30°C); Mycobacterium tuberculosis [Thomas 2011a]
- 0.4 mM for (1S,9aR,11aS)-N,N,6,9a,11a-pentamethyl-7-oxo-2,3,3a,3b,4,5,7,8,9,9a,9b,10,11,11a-tetradecahydro-1H-cyclopenta[i]phenanthridine-1-carboxamide (value above, pH 8.5, 30°C); Mycobacterium tuberculosis [Thomas 2011a]
- 0.54 mM for (1S,8bS,10aS)-N,N-diethyl-8b,10a-dimethyl-7-oxo-1,2,3,3a,3b,4,5,7,7a,8,8a,8b,8c,9,10,10a-hexadecahydrocyclopenta[i]cyclopropa[a]phenanthridine-1-carboxamide (pH 8.5, 30°C); Mycobacterium tuberculosis [Thomas 2011a]

KM:
- kinetic analysis; Rattus norvegicus [Coirini 2003b]
- kinetics recombinant wild-type isozyme and mutant H165Y, kinetics for the DELTA-5-3-ketosteroid isomerase, EC 5.3.3.1, activity; Homo sapiens [Thomas 2002b]
- kinetics recombinant wild-type isozymes and mutant H165Y, kinetics for the DELTA-5-3-ketosteroid isomerase, EC 5.3.3.1, activity; Homo sapiens [Thomas 2002b]
- kinetics, recombinant wild-type and mutant isozymes, overview, kinetics for the DELTA-5-3-ketosteroid isomerase, EC 5.3.3.1, activity; Homo sapiens [Thomas 2005]
- 0.0000047 mM for NAD+ (37°C, pH 7.25); Rattus norvegicus [Qujeq 2002]
- 0.00004 mM for pregnenolone (3betaHSD VI); Mus musculus [Abbaszade 1997]
- 0.00007 mM for pregnenolone; Homo sapiens [Rabe 1982]
- 0.00009 mM for dehydroepiandrosterone; Rattus norvegicus [Lorence 1991]
- 0.00012 mM for dehydroepiandrosterone (3betaHSD VI); Mus musculus [Abbaszade 1997]
- 0.00013 mM for pregnenolone; Rattus norvegicus [Lorence 1991]
- 0.00017 mM for dehydroepiandrosterone; Rhinella arenarum [Pozzi 2000]
- 0.0003 mM for NADP+ (pH 7.4, 25°C); Homo sapiens [Matsunaga 2008]
- 0.0003 mM for NADPH (pH 7.4, 25°C); Homo sapiens [Matsunaga 2008]
- 0.00042 mM for dehydroepiandrosterone (pH 7.5, 37°C); Rattus norvegicus [McVey 2003]
- 0.00047 mM for pregnenolone (37°C, pH 7.25); Rattus norvegicus [Qujeq 2002]
- 0.00059 mM for dehydroepiandrosterone (37°C, pH 8.4); Rattus norvegicus [McVey 2003]
- 0.0007 mM for dehydroepiandrosterone (wild-type, presence of 2-mercatoethanol pH 7.4); Homo sapiens [Thomas 2007]
- 0.001 mM for allopregnanolone; Bos taurus [Wong 1999]
- 0.001 mM for androstenediol; Bos taurus [Wong 1999]
- 0.001 mM for dehydroepiandrosterone; Bos taurus [Wong 1999]
- 0.001 mM for pregnenolone (37°C); Rattus norvegicus [Coirini 2003a, Coirini 2003b]
- 0.00102 mM for pregnenolone; Rhinella arenarum [Pozzi 2000]
- 0.0011 mM for pregnenolone (37°C); Rattus norvegicus [Coirini 2003b]
- 0.0014 mM for 16beta-hydroxy-dehydroepiandrosterone (wild-type 3beta-HSD1, pH 7.4, 27°C); Homo sapiens [Thomas 2010]
- 0.0015 mM for 16beta-hydroxy-dehydroepiandrosterone (mutant R195R, pH 7.4, 27°C); Homo sapiens [Thomas 2010]
- 0.0015 mM for 4,4'-dimethylbenzil (pH 7.4, 25°C); Homo sapiens [Matsunaga 2008]
- 0.0016 mM for dehydroepiandrosterone (microsomes); Bos taurus [Cherradi 1994]
- 0.00164 mM for dehydroepiandrosterone (mutant Q105M, pH 7.4, 27°C); Homo sapiens [Thomas 2011b]
- 0.0017 mM for dehydroepiandrosterone; Homo sapiens [Huang 2000]
- 0.0018 mM for dehydroepiandrosterone (37°C, pH 7.4); Homo sapiens [Ohno 2004]
- 0.002 mM for pregnenolone; Bos taurus [Hiwatashi 1985, Wong 1999]
- 0.002 mM for pregnenolone (mitochondria); Bos taurus [Cherradi 1994]
- 0.0024 mM for dehydroepiandrosterone (type I); Cricetinae [Rogerson 1995]
- 0.0025 mM for NADH (mutant E192A, pH 7.4, 27°C); Homo sapiens [Thomas 2010]
- 0.0028 mM for dehydroepiandrosterone (mutant C72S, pH 7.4); Homo sapiens [Thomas 2007]
- 0.0028 mM for pregnenolone (27°C, pH 7.4); Homo sapiens [Thomas 2002b]
- 0.0029 mM for 5beta-pregnane-3,20-dione (pH 7.4, 25°C); Homo sapiens [Matsunaga 2008]
- 0.0029 mM for dehydroepiandrosterone (type II); Cricetinae [Rogerson 1995]
- 0.003 mM for 7alpha,27-dihydroxycholesterol; Sus scrofa [Furster 1996]
- 0.0032 mM for 7alpha-hydroxycholesterol; Sus scrofa [Furster 1996]
- 0.0032 mM for pregnenolone (microsomes); Bos taurus [Cherradi 1994]
- 0.0034 mM for NAD+ (wild type enzyme); Homo sapiens [Thomas 2001]
- 0.0035 mM for 17alpha-hydroxypregnenolone (27°C, pH 7.4); Homo sapiens [Thomas 2002b]
- 0.0035 mM for NAD+ (modified enzyme); Homo sapiens [Thomas 2001]
- 0.0036 mM for 9,10-phenanthrenequinone (pH 7.4, 25°C); Homo sapiens [Matsunaga 2008]
- 0.0036 mM for NADH (mutant R195P, pH 7.4, 27°C); Homo sapiens [Thomas 2010]
- 0.0037 mM for dehydroepiandrosterone (27°C, pH 7.4); Homo sapiens [Thomas 2002b, Thomas 2004a, Thomas 2004b]
- 0.0037 mM for dehydroepiandrosterone (in 0.02 M potassium phosphate buffer, pH 7.4); Homo sapiens [Thomas 2009]
- 0.0037 mM for dehydroepiandrosterone (pH 7.4); Homo sapiens [Thomas 2002a]
- 0.0037 mM for dehydroepiandrosterone (pH 7.4, 27°C, recombinant wild-type isozyme 3beta-HSD1); Homo sapiens [Thomas 2002b, Thomas 2005]
- 0.0037 mM for dehydroepiandrosterone (pH 7.4, 27°C, wild-type enzyme); Homo sapiens [Pham 2017]
- 0.0037 mM for dehydroepiandrosterone (wild type enzyme); Homo sapiens [Thomas 2001]
- 0.0037 mM for dehydroepiandrosterone (wild-type 3beta-HSD1, pH 7.4, 27°C); Homo sapiens [Thomas 2010]
- 0.0037 mM for dehydroepiandrosterone (wild-type, pH 7.4); Homo sapiens [Thomas 2007]
- 0.0037 mM for dehydroepiandrosterone (wild-type, pH 7.4, 27°C); Homo sapiens [Thomas 2011b]
- 0.0038 mM for 11beta,17alpha,21-trihydroxy-4-pregnene-3,20-dione; Sus scrofa [Nakajin 1994]
- 0.004 mM for 16alpha-hydroxy-dehydroepiandrosterone (mutant R195R, pH 7.4, 27°C); Homo sapiens [Thomas 2010]
- 0.0041 mM for 5beta-androstane-3beta,17beta-diol (pH 7.4, 25°C); Homo sapiens [Matsunaga 2008]
- 0.0044 mM for dehydroepiandrosterone (mutant C72S, presence of 2-mercatoethanol pH 7.4); Homo sapiens [Thomas 2007]
- 0.0045 mM for dehydroepiandrosterone (mitochondria); Bos taurus [Cherradi 1994]
- 0.0045 mM for dehydroepiandrosterone (modified enzyme); Homo sapiens [Thomas 2001]
- 0.0046 mM for NADH (wild-type 3beta-HSD1, pH 7.4, 27°C); Homo sapiens [Thomas 2010]
- 0.0049 mM for 5beta-androstan-17beta-ol-3-one (pH 7.4, 25°C); Homo sapiens [Matsunaga 2008]
- 0.005 mM for benzil (pH 7.4, 25°C); Homo sapiens [Matsunaga 2008]
- 0.005 mM for dehydroepiandrosterone; Rattus norvegicus [Spona 1983]
- 0.0052 mM for 1-phenylisatin (pH 7.4, 25°C); Homo sapiens [Matsunaga 2008]
- 0.0053 mM for 3beta,17alpha-dihydroxy-5-pregen-20-one; Bos taurus [Hiwatashi 1985]
- 0.0055 mM for NADH (mutant R195R, pH 7.4, 27°C); Homo sapiens [Thomas 2010]
- 0.0055 mM for pregnenolone (type I); Cricetinae [Rogerson 1995]
- 0.0061 mM for dehydroepiandrosterone (pH 7.4, 27°C, recombinant isozyme 3beta-HSD1 mutant Q240R); Homo sapiens [Thomas 2005]
- 0.0062-0.0066 mM for NAD+; Bos taurus [Hiwatashi 1985]
- 0.0064 mM for 16alpha-hydroxy-dehydroepiandrosterone (wild-type 3beta-HSD1, pH 7.4, 27°C); Homo sapiens [Thomas 2010]
- 0.0065 mM for NADH (mutant E192A, pH 7.4, 27°C); Homo sapiens [Thomas 2010]
- 0.0072 mM for NADH (mutant D61N, pH 7.4, 27°C); Homo sapiens [Thomas 2010]
- 0.0075 mM for dehydroepiandrosterone (mutant C83A, presence of 2-mercatoethanol pH 7.4); Homo sapiens [Thomas 2007]
- 0.0077 mM for dehydroepiandrosterone (mutant P195R, pH 7.4, 27°C); Homo sapiens [Thomas 2011b]
- 0.0077 mM for dehydroepiandrosterone (mutant R195R, pH 7.4, 27°C); Homo sapiens [Thomas 2010]
- 0.0079 mM for 5beta-androstan-3beta-ol-17-one (pH 7.4, 25°C); Homo sapiens [Matsunaga 2008]
- 0.008 mM for 5beta-Pregnan-3beta-ol-20-one (pH 7.4, 25°C); Homo sapiens [Matsunaga 2008]
- 0.008 mM for 5beta-pregnane-3beta,20alpha-diol (pH 7.4, 25°C); Homo sapiens [Matsunaga 2008]
- 0.0082 mM for dehydroepiandrosterone (mutant E192A, pH 7.4, 27°C); Homo sapiens [Thomas 2010]
- 0.0084 mM for (S)-phenyl-1-butanol (pH 7.4, 25°C); Homo sapiens [Matsunaga 2008]
- 0.0088 mM for pregnenolone (type II); Cricetinae [Rogerson 1995]
- 0.0097 mM for 5beta-pregnan-20alpha-ol-3-one (pH 7.4, 25°C); Homo sapiens [Matsunaga 2008]
- 0.01 mM for 5beta-androstane-3,17-dione (pH 7.4, 25°C); Homo sapiens [Matsunaga 2008]
- 0.01 mM for dehydroepiandrosterone; Comamonas testosteroni [Spona 1983]
- 0.0107 mM for dehydroepiandrosterone (mutant R195P, pH 7.4, 27°C); Homo sapiens [Thomas 2010, Thomas 2011b]
- 0.0107 mM for dehydroepiandrosterone (pH 7.4, 27°C, chimeric R195P-1 mutant of the enzyme (3beta-HSD1)); Homo sapiens [Pham 2017]
- 0.011 mM for dehydroepiandrosterone (27°C, pH 7.4, S123A mutant 3betaHSD1); Homo sapiens [Thomas 2004a]
- 0.0115 mM for dehydroepiandrosterone (mutant C72F, presence of 2-mercatoethanol pH 7.4); Homo sapiens [Thomas 2007]
- 0.012 mM for NAD+ (wild-type, presence of 2-mercatoethanol pH 7.4); Homo sapiens [Thomas 2007]
- 0.0124 mM for dehydroepiandrosterone (pH 7.4, 27°C, chimeric S194G-1 mutant of the enzyme (3beta-HSD1)); Homo sapiens [Pham 2017]
- 0.0126 mM for NADH (wild-type 3beta-HSD2, pH 7.4, 27°C); Homo sapiens [Thomas 2010]
- 0.0127 mM for dehydroepiandrosterone (mutant C72F, pH 7.4); Homo sapiens [Thomas 2007]
- 0.0144 mM for 5-androstene-3,17-dione (placental microsomes); Homo sapiens [Nash 1994]
- 0.0147 mM for 5-androstene-3,17-dione (Sf9 cell homogenate); Homo sapiens [Nash 1994]
- 0.0148 mM for 16alpha-hydroxy-dehydroepiandrosterone (wild-type 3beta-HSD2, pH 7.4, 27°C); Homo sapiens [Thomas 2010]
- 0.015 mM for 16beta-hydroxy-dehydroepiandrosterone (mutant R195P, pH 7.4, 27°C); Homo sapiens [Thomas 2010]
- 0.0152 mM for prostaglandin E2; Sus scrofa [Nakajin 1994]
- 0.0153 mM for NAD+ (mutant C72S, pH 7.4); Homo sapiens [Thomas 2007]
- 0.0156 mM for dehydroepiandrosterone (pH 7.4, 27°C, wild-type enzyme); Homo sapiens [Pham 2017]
- 0.0156 mM for dehydroepiandrosterone (wild-type 3beta-HSD2, pH 7.4, 27°C); Homo sapiens [Thomas 2010]
- 0.0156 mM for dehydroepiandrosterone (wild-type, pH 7.4, 27°C); Homo sapiens [Thomas 2011b]
- 0.016 mM for 5alpha-dihydrotestosterone (pH 7.4, 25°C); Homo sapiens [Matsunaga 2008]
- 0.0166 mM for NAD+ (mutant C111S, presence of 2-mercatoethanol pH 7.4); Homo sapiens [Thomas 2007]
- 0.0167 mM for 5alpha-Androstan-3beta-ol-17-one (placental microsomes); Homo sapiens [Nash 1994]
- 0.0168 mM for dehydroepiandrosterone (mutant C111S, presence of 2-mercatoethanol pH 7.4); Homo sapiens [Thomas 2007]
- 0.0171 mM for dehydroepiandrosterone (mutant C83A, pH 7.4); Homo sapiens [Thomas 2007]
- 0.0179 mM for 5alpha-Androstan-3beta-ol-17-one (Sf9 cell homogenate); Homo sapiens [Nash 1994]
- 0.018 mM for 17alpha-hydroxypregnenolone (27°C, pH 7.4); Homo sapiens [Thomas 2002b]
- 0.0181 mM for dehydroepiandrosterone (mutant C111S, pH 7.4); Homo sapiens [Thomas 2007]
- 0.0184 mM for 16beta-hydroxy-dehydroepiandrosterone (wild-type 3beta-HSD2, pH 7.4, 27°C); Homo sapiens [Thomas 2010]
- 0.019 mM for NAD+ (mutant C111S, pH 7.4); Homo sapiens [Thomas 2007]
- 0.0194 mM for NAD+ (mutant C72S, presence of 2-mercatoethanol pH 7.4); Homo sapiens [Thomas 2007]
- 0.0196 mM for 16alpha-hydroxy-dehydroepiandrosterone (mutant R195P, pH 7.4, 27°C); Homo sapiens [Thomas 2010]
- 0.02 mM for NAD+; Homo sapiens [Rabe 1982]
- 0.02 mM for pregnenolone (NAD+ as cofactor); Digitalis lanata [Finsterbusch 1999]
- 0.0205 mM for NAD+ (mutant R195P, pH 7.4, 27°C); Homo sapiens [Thomas 2010]
- 0.0205 mM for NAD+ (pH 7.4, 27°C, wild-type enzyme); Homo sapiens [Pham 2017]
- 0.0227 mM for NAD+ (mutant C111A, presence of 2-mercatoethanol pH 7.4); Homo sapiens [Thomas 2007]
- 0.023 mM for pregnenolone (pH 8.5, 37°C); Mycobacterium tuberculosis [Yang 2007]
- 0.0237 mM for dehydroepiandrosterone (mutant C111A, presence of 2-mercatoethanol pH 7.4); Homo sapiens [Thomas 2007]
- 0.024 mM for all-trans-retinal (pH 7.4, 25°C); Homo sapiens [Matsunaga 2008]
- 0.02402 mM for dehydrotomatidine (pH 7.2, 30°C); Solanum lycopersicum [Lee 2019]
- 0.0244 mM for NAD+ (pH 7.4, 27°C, chimeric R195P-1 mutant of the enzyme (3beta-HSD1)); Homo sapiens [Pham 2017]
- 0.025 mM for dehydroepiandrosterone (pH 7.4, 27°C, recombinant isozyme 3beta-HSD2 mutant Q105M); Homo sapiens [Thomas 2005]
- 0.025 mM for NAD+ (27°C, pH 7.4, H156Y mutant); Homo sapiens [Thomas 2004b]
- 0.025 mM for NAD+ (27°C, pH 7.4, H156Y mutant 3beta-HSD1); Homo sapiens [Thomas 2002b]
- 0.0255 mM for NAD+ (mutant C111A, pH 7.4); Homo sapiens [Thomas 2007]
- 0.0256 mM for NAD+ (pH 7.4, 27°C, recombinant isozyme 3beta-HSD1 mutant Q240R); Homo sapiens [Thomas 2005]
- 0.0268 mM for dehydroepiandrosterone (mutant C111A, pH 7.4); Homo sapiens [Thomas 2007]
- 0.028 mM for 5alpha-androstane-3,17-dione (pH 7.4, 25°C); Homo sapiens [Matsunaga 2008]
- 0.0299 mM for NAD+ (mutant C83A, presence of 2-mercatoethanol pH 7.4); Homo sapiens [Thomas 2007]
- 0.0327 mM for dehydroepiandrosterone (pH 7.4, 27°C, recombinant isozyme 3beta-HSD2 mutant R240Q); Homo sapiens [Thomas 2005]
- 0.0333 mM for NAD+ (mutant E192A, pH 7.4, 27°C); Homo sapiens [Thomas 2010]
- 0.034 mM for NAD+ (27°C, pH 7.4); Homo sapiens [Thomas 2002b, Thomas 2004a, Thomas 2004b]
- 0.0341 mM for NAD+ (in 0.02 M potassium phosphate buffer, pH 7.4); Homo sapiens [Thomas 2009]
- 0.0341 mM for NAD+ (pH 7.4, 27°C, chimeric S194G-1 mutant of the enzyme (3beta-HSD1)); Homo sapiens [Pham 2017]

References:
[Hiwatashi 1985] Hiwatashi, A.; Hamamoto, I.; Ichikawa, Y. Purification and kinetic properties of 3beta-hydroxysteroid dehydrogenase from bovine adrenocortical microsomes (1985), J. Biochem., 98, 1519-1526.
[Rabe 1982] Rabe, T.; Brandstetter, K.; Kellermann, J.; Runnebaum, B. Partial characterization of placental 3beta-hydroxysteroid dehydrogenase (EC 1.1.1.145), delta 4-5isomerase (EC 5.3.3.1) in human term placental mitochondria (1982), J. Steroid Biochem., 17, 427-433.
[Spona 1983] Spona, J. Differences in inhibition by various steroids of rat testis and Pseudomonas testosteroni DELTA5-3beta-hydroxysteroid dehydrogenase (1983), Endocrinol. Exp., 17, 107-118.
[Pozzi 2000] Pozzi, A.G.; Canosa, L.F.; Calvo, J.C.; Ceballos, N.R. Kinetic properties of microsomal 3beta hydroxysteroid dehydrogenase-isomerase from the testis of Bufo arenarum H (2000), J. Steroid Biochem. Mol. Biol., 73, 257-264.
[Abbaszade 1997] Abbaszade, I.G.; Arensburg, J.; Park, C.H.; Kasa-Vubu, J.Z.; Orly, J.; Payne, A.H. Isolation of a new mouse 3beta-hydroxysteroid dehydrogenase isoform, 3beta-HSD VI, expressed during early pregnancy (1997), Endocrinology, 138, 1392-1399.
[Huang 2000] Huang, Y.W.; Lu, M.L.; Qi, H.; Lin, S.X. Membrane-bound human 3beta-hydroxysteroid dehydrogenase: overexpression with his-tag using a baculvirus system and single-step purification (2000), Protein Expr. Purif., 18, 169-174.
[Thomas 2001] Thomas, J.L.; Mason, J.I.; Blanco, G.; Veisaga, M.L. The engineered, cytosolic form of human type I 3beta-hydroxysteroid dehydrogenase/isomerase: purification, characterization and crystallization (2001), J. Mol. Endocrinol., 27, 77-83.
[Wong 1999] Wong, C.K.; Keung, W.M. Bovine adrenal 3beta-hydroxysteroid dehydrogenase (E.C. 1.1.1.145)/5-ene-4-ene isomerase (E.C. 5.3.3.1): characterization and its inhibition by isoflavones (1999), J. Steroid Biochem. Mol. Biol., 71, 191-202.
[Cherradi 1994] Cherradi, N.; Defaye, G.; Chambaz, E.M. Characterization of the 3beta-hydroxysteroid dehydrogenase activity associated with bovine adrenocortical mitochondria (1994), Endocrinology, 134, 1358-1364.
[Furster 1996] Furster, C.; Zhang, J.; Toll, A. Purification of a 3beta-hydroxy-D5-C27-steroid dehydrogenase from pig liver microsomes active in major and alternative pathways of bile acid biosynthesis (1996), J. Biol. Chem., 271, 20903-20907.
[Nakajin 1994] Nakajin, S.; Ishii, A.; Shinoda, M. Purification and characterization of 5alpha-dihydrotestosterone 3beta-hydroxysteroid dehydrogenase from mature pig testicular cytosol (1994), Biol. Pharm. Bull., 17, 1155-1160.
[Lorence 1991] Lorence, M.C.; Naville, D.; Graham-Lorence, S.E.; Mack, S.O.; Murry, B.A.; Trant, J.M.; Mason, J.I. 3beta-Hydroxysteroid dehydrogenase/DELTA 5-4-isomerase expression in rat and characterization of the testis isoform (1991), Mol. Cell. Endocrinol., 80, 21-31.
[Rogerson 1995] Rogerson, F.M.; LeHoux, J.G.; Mason, J.I. Expression and characterization of isoforms of 3beta-hydroxysteroid dehydrogenase/delta 5->4-isomerase in the hamster (1995), J. Steroid Biochem. Mol. Biol., 55, 481-487.
[Nash 1994] Nash, W.E.; Mercer, R.W.; Blanco, G.; Strickler, R.C.; Mason, J.I.; Thomas, J.L. Over-expression of human type I (placental) 3beta-hydroxy-5-ene-steroid dehydrogenase/isomerase in insect cells infected with recombinant baculovirus (1994), J. Steroid Biochem. Mol. Biol., 50, 235-240.
[Finsterbusch 1999] Finsterbusch, A.; Lindemann, P.; Grimm, R.; Eckerskorn, C.; Luckner, M. DELTA5-3beta-Hydroxysteroid dehydrogenase from Digitalis lanata Ehrh. - a multifunctional enzyme in steroid metabolism? (1999), Planta, 209, 478-486.
[Thomas 2002a] Thomas, J.L.; Mason, J.I.; Brandt, S.; Norris, W. Differences in substrate and inhibitor kinetics of human type 1 and type 2 3beta-hydroxysteroid dehydrogenase are explained by the type 1 mutant, H156Y (2002), Endocr. Res., 28, 471-475.
[Thomas 2002b] Thomas, J.L.; Mason, J.I.; Brandt, S.; Spencer, B.R., Jr.; Norris, W. Structure/function relationships responsible for the kinetic differences between human type 1 and type 2 3beta-hydroxysteroid dehydrogenase and for the catalysis of the type 1 activity (2002), J. Biol. Chem., 277, 42795-42801.
[Thomas 2004a] Thomas, J.L.; Duax, W.L.; Addlagatta, A.; Scaccia, L.A.; Frizzell, K.A.; Carloni, S.B. Serine 124 completes the Tyr, Lys and Ser triad responsible for the catalysis of human type 1 3beta-hydroxysteroid dehydrogenase (2004), J. Mol. Endocrinol., 33, 253-261.
[Coirini 2003a] Coirini, H.; Gouezou, M.; Delespierre, B.; Liere, P.; Pianos, A.; Eychenne, B.; Schumacher, M.; Guennoun, R. Characterization and regulation of the 3beta-hydroxysteroid dehydrogenase isomerase enzyme in the rat sciatic nerve (2003), J. Neurochem., 84, 119-126.
[Coirini 2003b] Coirini, H.; Gouezou, M.; Delespierre, B.; Schumacher, M.; Guennoun, R. 3 beta-hydroxysteroid dehydrogenase isomerase (3beta-HSD) activity in the rat sciatic nerve: kinetic analysis and regulation by steroids (2003), J. Steroid Biochem. Mol. Biol., 85, 89-94.
[McVey 2003] McVey, M.J.; Cooke, G.M. Inhibition of rat testis microsomal 3b-hydroxysteroid dehydrogenase activity by tributyltin (2003), J. Steroid Biochem. Mol. Biol., 86, 99-105.
[Ohno 2004] Ohno, S.; Matsumoto, N.; Watanabe, M.; Nakajin, S. Flavonoid inhibition of overexpressed human 3beta-hydroxysteroid dehydrogenase type II (2004), J. Steroid Biochem. Mol. Biol., 88, 175-182.
[Thomas 2004b] Thomas, J.L.; Duax, W.L.; Addlagatta, A.; Kacsoh, B.; Brandt, S.E.; Norris, W.B. Structure/function aspects of human 3beta-hydroxysteroid dehydrogenase (2004), Mol. Cell. Endocrinol., 215, 73-82.
[Qujeq 2002] Qujeq, D. Development of a quantitative assay method for 3 beta-hydroxy-DELTA 5-steroid dehydrogenase in the rat testis (2002), Steroids, 67, 1071-1077.
[Thomas 2005] Thomas, J.L.; Boswell, E.L.; Scaccia, L.A.; Pletnev, V.; Umland, T.C. Identification of key amino acids responsible for the substantially higher affinities of human type 1 3beta-hydroxysteroid dehydrogenase/isomerase (3b-HSD1) for substrates, coenzymes, and inhibitors relative to human 3b-HSD2 (2005), J. Biol. Chem., 280, 21321-21328.
[Nicolau-Solano 2006] Nicolau-Solano, S.I.; McGivan, J.D.; Whittington, F.M.; Nieuwhof, G.J.; Wood, J.D.; Doran, O. Relationship between the expression of hepatic but not testicular 3beta-hydroxysteroid dehydrogenase with androstenone deposition in pig adipose tissue (2006), J. Anim. Sci., 84, 2809-2817.
[Nicolau-Solano 2007] Nicolau-Solano, S.I.; Whittington, F.M.; Wood, J.D.; Doran, O. Relationship between carcass weight, adipose tissue androstenone level and expression of the hepatic 3beta -hydroxysteroid dehydrogenase in entire commercial pigs (2007), Animal, 1, 1053-1059.
[Matsunaga 2008] Matsunaga, T.; Endo, S.; Maeda, S.; Ishikura, S.; Tajima, K.; Tanaka, N.; Nakamura, K.T.; Imamura, Y.; Hara, A. Characterization of human DHRS4: An inducible short-chain dehydrogenase/reductase enzyme with 3beta-hydroxysteroid dehydrogenase activity (2008), Arch. Biochem. Biophys., 477, 339-347.
[Yang 2007] Yang, X.; Dubnau, E.; Smith, I.; Sampson, N.S. Rv1106c from Mycobacterium tuberculosis is a 3beta-hydroxysteroid dehydrogenase (2007), Biochemistry, 46, 9058-9067.
[Malouitre 2006] Malouitre, S.D.; Barker, S.; Puddefoot, J.R.; Jalili, J.; Glover, H.R.; Vinson, G.P. Regulation of hepatic steroid receptors and enzymes by the 3beta-hydroxysteroid dehydrogenase inhibitor trilostane (2006), J. Steroid Biochem. Mol. Biol., 101, 97-105.
[Thomas 2007] Thomas, J.L.; Huether, R.; Mack, V.L.; Scaccia, L.A.; Stoner, R.C.; Duax, W.L. Structure/function of human type 1 3beta-hydroxysteroid dehydrogenase: An intrasubunit disulfide bond in the Rossmann-fold domain and a Cys residue in the active site are critical for substrate and coenzyme utilization (2007), J. Steroid Biochem. Mol. Biol., 107, 80-87.
[Thomas 2008] Thomas, J.L.; Mack, V.L.; Glow, J.A.; Moshkelani, D.; Terrell, J.R.; Bucholtz, K.M. Structure/function of the inhibition of human 3beta-hydroxysteroid dehydrogenase type 1 and type 2 by trilostane (2008), J. Steroid Biochem. Mol. Biol., 111, 66-73.
[Hu 2009] Hu, G.X.; Zhou, H.Y.; Li, X.W.; Chen, B.B.; Xiao, Y.C.; Lian, Q.Q.; Liang, G.; Kim, H.H.; Zheng, Z.Q.; Hardy, D.O.; Ge, R.S. The (+)- and (-)-gossypols potently inhibit both 3beta-hydroxysteroid dehydrogenase and 17beta-hydroxysteroid dehydrogenase 3 in human and rat testes (2009), J. Steroid Biochem. Mol. Biol., 115, 14-19.
[Thomas 2009] Thomas, J.L.; Bucholtz, K.M.; Sun, J.; Mack, V.L.; Kacsoh, B. Structural basis for the selective inhibition of human 3beta-hydroxysteroid dehydrogenase 1 in human breast tumor MCF-7 cells (2009), Mol. Cell. Endocrinol., 301, 174-182.
[Rajapaksha 2011] Rajapaksha, M.; Thomas, J.L.; Streeter, M.; Prasad, M.; Whittal, R.M.; Bell, J.D.; Bose, H.S. Lipid-mediated unfolding of 3beta-hydroxysteroid dehydrogenase 2 is essential for steroidogenic activity (2011), Biochemistry, 50, 11015-11024.
[Thomas 2011a] Thomas, S.T.; Yang, X.; Sampson, N.S. Inhibition of the M. tuberculosis 3beta-hydroxysteroid dehydrogenase by azasteroids (2011), Bioorg. Med. Chem. Lett., 21, 2216-2219.
[Thomas 2010] Thomas, J.L.; Mack, V.L.; Sun, J.; Terrell, J.R.; Bucholtz, K.M. The functions of key residues in the inhibitor, substrate and cofactor sites of human 3beta-hydroxysteroid dehydrogenase type 1 are validated by mutagenesis (2010), J. Steroid Biochem. Mol. Biol., 120, 192-199.
[Nakamura 2011] Nakamura, Y.; Xing, Y.; Hui, X.G.; Kurotaki, Y.; Ono, K.; Cohen, T.; Sasano, H.; Rainey, W.E. Human adrenal cells that express both 3?-hydroxysteroid dehydrogenase type 2 (HSD3B2) and cytochrome b5 (CYB5A) contribute to adrenal androstenedione production (2011), J. Steroid Biochem. Mol. Biol., 123, 122-126.
[Thomas 2011b] Thomas, J.; Bucholtz, K.; Kacsoh, B. Selective inhibition of human 3beta-hydroxysteroid dehydrogenase type 1 as a potential treatment for breast cancer (2011), J. Steroid Biochem. Mol. Biol., 125, 57-65.
[Chen 2015] Chen, G.; Bai, Y.; Ren, L.; Zhu, D.; Li, Y.; Fang, M.; Al-Kateb, H.; Doran, O. Metabolism of androstenone, 17beta-estradiol and dihydrotestosterone in primary cultured pig hepatocytes and the role of 3beta-hydroxysteroid dehydrogenase in this process (2015), PLoS ONE, 10, e113194.
[Louw-du Toit 2016] Louw-du Toit, R.; Perkins, M.S.; Snoep, J.L.; Storbeck, K.H.; Africander, D. Fourth-generation progestins inhibit 3beta-hydroxysteroid dehydrogenase type 2 and modulate the biosynthesis of endogenous steroids (2016), PLoS ONE, 11, e0164170.
[Zhang 2019] Zhang, S.; Mo, J.; Wang, Y.; Ni, C.; Li, X.; Zhu, Q.; Ge, R.S. Endocrine disruptors of inhibiting testicular 3beta-hydroxysteroid dehydrogenase (2019), Chem. Biol. Interact., 303, 90-97 .
[Pham 2017] Pham, J.H.; Will, C.M.; Mack, V.L.; Halbert, M.; Conner, E.A.; Bucholtz, K.M.; Thomas, J.L. Structure-function relationships for the selective inhibition of human 3beta-hydroxysteroid dehydrogenase type 1 by a novel androgen analog (2017), J. Steroid Biochem. Mol. Biol., 174, 257-264 .
[Lee 2019] Lee, H.J.; Nakayasu, M.; Akiyama, R.; Kobayashi, M.; Miyachi, H.; Sugimoto, Y.; Umemoto, N.; Saito, K.; Muranaka, T.; Mizutani, M. Identification of a 3beta-hydroxysteroid dehydrogenase/ 3-ketosteroid reductase involved in alpha-tomatine biosynthesis in tomato (2019), Plant Cell Physiol., 60, 1304-1315 .
[Zhu 2019] Zhu, Q.; Pan, P.; Chen, X.; Wang, Y.; Zhang, S.; Mo, J.; Li, X.; Ge, R.S. Human placental 3beta-hydroxysteroid dehydrogenase/steroid ?5,4-isomerase 1 Identity, regulation and environmental inhibitors (2019), Toxicology, 425, 152253 .